EC 3.1.6.2: steryl-sulfatase (BRENDA) (part 5 of 5)
Reaction: 3beta-hydroxyandrost-5-en-17-one 3-sulfate + H2O = 3beta-hydroxyandrost-5-en-17-one + sulfate

Nardi, A.; Pomari, E.; Zambon, D.; Belvedere, P.; Colombo, L.; Dalla Valle, L. Transcriptional control of human steroid sulfatase (2009), J. Steroid Biochem. Mol. Biol., 115, 68-74.
Organisms: Homo sapiens
Protein: STS (P08842)
Localisation: microsome (STS is a membrane-bound microsomal enzyme)
Source tissue: ovary; PC-3 cell
Names used: steroid sulfatase; STS

Fournier, M.A.; Poirier, D. Estrogen formation in endometrial and cervix cancer cell lines: involvement of aromatase, steroid sulfatase and 17beta-hydroxysteroid dehydrogenases (types 1, 5, 7 and 12) (2009), Mol. Cell. Endocrinol., 301, 142-145.
Organisms: Homo sapiens
Substrates and products: estrone sulfate + H2O -> estrone + sulfate
Source tissue: cervical carcinoma cell; endometrial cancer cell; HEC-1A cell; HEC-1B cell; HEK-293 cell; HeLa cell; Ishikawa cell; RL-95 cell
Names used: steroid sulfatase; STS

Marcos, J.; Craig, W.Y.; Palomaki, G.E.; Kloza, E.M.; Haddow, J.E.; Roberson, M.; Bradley, L.A.; Shackleton, C.H. Maternal urine and serum steroid measurements to identify steroid sulfatase deficiency (STSD) in second trimester pregnancies (2009), Prenat. Diagn., 29, 771-780.
Organisms: Homo sapiens
Function: malfunction (STS deficiency is an X-linked recessive, generally mild chronic disorder that presents clinically in the first year of life as scaly skin (ichthyosis))
Names used: steroid sulfatase; STS

Langlois, S.; Armstrong, L.; Gall, K.; Hulait, G.; Livingston, J.; Nelson, T.; Power, P.; Pugash, D.; Siciliano, D.; Steinraths, M.; Mattman, A. Steroid sulfatase deficiency and contiguous gene deletion syndrome amongst pregnant patients with low serum unconjugated estriols (2009), Prenat. Diagn., 29, 966-974.
Organisms: Homo sapiens
Names used: steroid sulfatase; STS

Wang, M.; Mickens, J.; Gao, M.; Miller, K.D.; Sledge, G.W.; Hutchins, G.D.; Zheng, Q.H. Design and synthesis of carbon-11-labeled dual aromatase-steroid sulfatase inhibitors as new potential PET agents for imaging of aromatase and steroid sulfatase expression in breast cancer (2009), Steroids, 74, 896-905.
Organisms: Homo sapiens
Inhibitors (-): 4-(((4-cyanophenyl)(4H-1,2,4-triazol-4-yl)amino)methyl)-2-methoxyphenyl sulfamate; 5-(((4-cyanophenyl)(4H-1,2,4-triazol-4-yl)amino)methyl)-2-methoxyphenyl sulfamate
IC50: 0.00038 mM for 4-(((4-cyanophenyl)(4H-1,2,4-triazol-4-yl)amino)methyl)-2-methoxyphenyl sulfamate; 0.01 mM for 5-(((4-cyanophenyl)(4H-1,2,4-triazol-4-yl)amino)methyl)-2-methoxyphenyl sulfamate
Source tissue: breast cancer cell
Names used: steroid sulfatase; STS

Woo, L.W.; Ganeshapillai, D.; Thomas, M.P.; Sutcliffe, O.B.; Malini, B.; Mahon, M.F.; Purohit, A.; Potter, B.V. Structure-activity relationship for the first-in-class clinical steroid sulfatase inhibitor irosustat (STX64, BN83495) (2011), ChemMedChem, 6, 2019-2034.
Organisms: Homo sapiens
Substrates and products: estrone sulfate + H2O -> estrone + sulfate
Inhibitors (-): 2-methoxy-6-oxo-6,7,8,9,10,11-hexahydrocyclohepta[c]chromen-3-yl sulfamate; 3-oxo-1,3-dihydro-2H-cyclobuta[c]chromen-6-yl sulfamate; 4-oxo-1,2,3,4-tetrahydrocyclopenta[c]chromen-7-yl sulfamate; 5-methyl-6-oxo-6,7,8,9,10,11-hexahydro-5H-cyclohepta[c]quinolin-3-yl sulfamate; 6-(3-phenylpropoxy)-8,9,10,11-tetrahydro-7H-cyclohepta[c]quinolin-3-yl sulfamate; 6-(pentyloxy)-8,9,10,11-tetrahydro-7H-cyclohepta[c]quinolin-3-yl sulfamate; 6-methoxy-8,9,10,11-tetrahydro-7H-cyclohepta[c]quinolin-3-yl sulfamate; 6-oxo-5-(3-phenylpropyl)-6,7,8,9,10,11-hexahydro-5H-cyclohepta[c]quinolin-3-yl sulfamate; 6-oxo-5-pentyl-6,7,8,9,10,11-hexahydro-5H-cyclohepta[c]quinolin-3-yl sulfamate; 6-oxo-6,7,8,9,10,11,12,13,14,15,16,17,18,19-tetradecahydrocyclopentadeca[c]chromen-3-yl sulfamate; 6-oxo-6,7,8,9,10,11,12,13,14,15,16,17-dodecahydrocyclotrideca[c]chromen-3-yl sulfamate; 6-oxo-6,7,8,9,10,11,12,13,14,15-decahydrocycloundeca[c]chromen-3-yl sulfamate; 6-oxo-6,7,8,9,10,11,12,13-octahydrocyclonona[c]chromen-3-yl sulfamate; 6-oxo-6,7,8,9,10,11-hexahydro-5H-cyclohepta[c]quinolin-3-yl sulfamate; 6-oxo-6,7,8,9,10,11-hexahydro-5H-cyclohepta[c]quinolin-3-ylsulfamide; 6-oxo-6,7,8,9,10,11-hexahydrocyclohepta[c]chromen-2-yl sulfamate; 6-oxo-6,7,8,9,10,11-hexahydrocyclohepta[c]chromen-3-yl dimethylsulfamate; 6-oxo-6,7,8,9,10,11-hexahydrocyclohepta[c]chromen-3-yl sulfamate; 6-oxo-7,8,9,10,11,12,13,14,15,16-decahydro-6H-cyclododeca[c]-chromen-3-yl sulfamate; 6-oxo-7,8,9,10,11,12,13,14-octahydro-6H-cyclodeca[c]chromen-3-yl sulfamate; 6-oxo-7,8,9,10-tetrahydro-6H-benzo[c]chromen-3-yl sulfamate; estrone 3-O-sulfamate; irosustat (i.e. STX64, BN83495, structure-activity relationship study. The inhibitor is used in clinical trials for patients with advanced hormone-dependent cancer); evaluation of quinolin-2(1H)-one and quinoline derivatives of irosustat as enzyme inhibitors. N-(piperidino), N,N-(dibenzyl)sulfamate, and N,N-dimethyl derivatives of estrone 3-O-sulfamate are weak reversible or inactive inhibitors of the enzyme in placental microsomes. No inhibition by the N-benzoyl estrone 3-O-sulfamate variant 3-(benzyloxy)-8,9,10,11-tetrahydro-5H-cyclohepta[c]quinolin-6(7H)-one. Molecular modelling; N-acetylated estrone 3-O-sulfamate (inhibits the enzyme irreversibly, albeit much less potently than estrone 3-O-sulfamate)
IC50: 0.000000015 mM for 6-oxo-6,7,8,9,10,11,12,13,14,15-decahydrocycloundeca[c]chromen-3-yl sulfamate (in JEG-3 cells, pH not specified in the publication, temperature not specified in the publication); 0.000000022 mM for 6-oxo-6,7,8,9,10,11,12,13-octahydrocyclonona[c]chromen-3-yl sulfamate (in JEG-3 cells, pH not specified in the publication, temperature not specified in the publication); 0.000000025 mM for 6-oxo-7,8,9,10,11,12,13,14-octahydro-6H-cyclodeca[c]chromen-3-yl sulfamate (in JEG-3 cells, pH not specified in the publication, temperature not specified in the publication); 0.0000009 mM for 6-oxo-7,8,9,10-tetrahydro-6H-benzo[c]chromen-3-yl sulfamate (in JEG-3 cells, pH not specified in the publication, temperature not specified in the publication); 0.0000015 mM for 6-oxo-6,7,8,9,10,11-hexahydrocyclohepta[c]chromen-3-yl sulfamate (in JEG-3 cells, pH not specified in the publication, temperature not specified in the publication); 0.000007 mM for 4-oxo-1,2,3,4-tetrahydrocyclopenta[c]chromen-7-yl sulfamate (in JEG-3 cells, pH not specified in the publication, temperature not specified in the publication); 0.000032 mM for 3-oxo-1,3-dihydro-2H-cyclobuta[c]chromen-6-yl sulfamate (in JEG-3 cells, pH not specified in the publication, temperature not specified in the publication); 0.000078 mM for 2-methoxy-6-oxo-6,7,8,9,10,11-hexahydrocyclohepta[c]chromen-3-yl sulfamate (in JEG-3 cells, pH not specified in the publication, temperature not specified in the publication); 0.0001 mM for 6-oxo-7,8,9,10,11,12,13,14,15,16-decahydro-6H-cyclododeca[c]-chromen-3-yl sulfamate (in JEG-3 cells, pH not specified in the publication, temperature not specified in the publication); 0.00022 mM for 6-oxo-6,7,8,9,10,11,12,13,14,15,16,17-dodecahydrocyclotrideca[c]chromen-3-yl sulfamate (in JEG-3 cells, pH not specified in the publication, temperature not specified in the publication); 0.00024 mM for 6-oxo-6,7,8,9,10,11-hexahydro-5H-cyclohepta[c]quinolin-3-yl sulfamate (pH not specified in the publication, temperature not specified in the publication); 0.000283 mM for 6-oxo-6,7,8,9,10,11-hexahydrocyclohepta[c]chromen-2-yl sulfamate (in JEG-3 cells, pH not specified in the publication, temperature not specified in the publication); 0.001 mM for 6-oxo-6,7,8,9,10,11-hexahydro-5H-cyclohepta[c]quinolin-3-ylsulfamide (above, pH not specified in the publication, temperature not specified in the publication); 0.0016 mM for 6-oxo-6,7,8,9,10,11,12,13,14,15,16,17,18,19-tetradecahydrocyclopentadeca[c]chromen-3-yl sulfamate (in JEG-3 cells, pH not specified in the publication, temperature not specified in the publication); 0.0024 mM for 5-methyl-6-oxo-6,7,8,9,10,11-hexahydro-5H-cyclohepta[c]quinolin-3-yl sulfamate (pH not specified in the publication, temperature not specified in the publication); 0.01 mM for 6-oxo-6,7,8,9,10,11-hexahydrocyclohepta[c]chromen-3-yl dimethylsulfamate (above, in JEG-3 cells, pH not specified in the publication, temperature not specified in the publication)
Localisation: microsome
Source tissue: JEG-3 cell (choriocarcinoma cells); liver; placenta; skin
Names used: steroid sulfatase; STS

Shah, K.; Cartledge, T.; Ahmed, S. Estrone sulfatase, a target enzyme in the treatment of hormone-dependent breast cancer (2010), Drugs Future, 35, 729-745.
Organisms: Homo sapiens
Natural substrates and products: estrone sulfate + H2O -> estrone + sulfate
Inhibitors (-): design and synthesis of steroidal and nonsteroidal enzyme inhibitors as sulfamate derivatives and nonsulfamate derivatives, overview
Function: metabolism (conversion of estrone sulfate to estrone is a non-aromatase-based route to estrone and estradiol in postmenopausal women)
Localisation: membrane
Source tissue: breast cancer cell (hormone-dependent)
Application: medicine (estrone sulfatase is a target enzyme in the treatment of hormone-dependent breast cancer)
Names used: estrone sulfatase

Fournier, D.; Poirier, D. Chemical synthesis and evaluation of 17alpha-alkylated derivatives of estradiol as inhibitors of steroid sulfatase (2011), Eur. J. Med. Chem., 46, 4227-4237.
Organisms: Homo sapiens
Natural substrates and products: estrone sulfate + H2O -> estrone + sulfate
Inhibitors (-): (17beta)-17-(2,3,4,5,6-pentafluorobenzyl)-estra-1(10),2,4-triene-3,17-diol; (17beta)-17-(2-furylmethyl)-estra-1(10),2,4-triene-3,17-diol; (17beta)-17-(3,5-dibromobenzyl)-estra-1(10),2,4-triene-3,17-diol; (17beta)-17-(3-benzyloxybenzyl)-estra-1(10),2,4-triene-3,17-diol; (17beta)-17-(3-bromobenzyl)-estra-1(10),2,4-triene-3,17-diol; (17beta)-17-(3-iodobenzyl)-estra-1(10),2,4-triene-3,17-diol; (17beta)-17-(3-tert-butylbenzyl)-estra-1(10),2,4-triene-3,17-diol; (17beta)-17-(3-trifluoromethylbenzyl)-estra-1(10),2,4-triene-3,17-diol; (17beta)-17-(4-bromobenzyl)-estra-1(10),2,4-triene-3,17-diol; (17beta)-17-(4-iodobenzyl)-estra-1(10),2,4-triene-3,17-diol; (17beta)-17-(4-methyl-2-thienyl)-estra-1(10),2,4-triene-3,17-diol; (17beta)-17-(4-tert-butylbenzyl)-estra-1(10),2,4-triene-3,17-diol; (17beta)-17-(4-trifluoromethylbenzyl)-estra-1(10),2,4-triene-3,17-diol; (17beta)-17-(cyclohexylmethyl)-estra-1(10),2,4-triene-3,17-diol; (17beta)-17-(cyclopropylmethyl)-estra-1(10),2,4-triene-3,17-diol; (17beta)-17-(pyridin-3-ylmethyl)-estra-1(10),2,4-triene-3,17-diol; (17beta)-17-benzyl-estra-1(10),2,4-triene-3,17-diol; (17beta)-17-[3,5-bis(benzyloxy)benzyl]-estra-1(10),2,4-triene-3,17-diol; (17beta)-17-[3,5-bis(tert-butyl)benzyl]-estra-1(10),2,4-triene-3,17-diol; (17beta)-17-[3,5-bis(trifluoromethyl)benzyl]-estra-1(10),2,4-triene-3,17-diol; (17beta)-17-[3-(dibenzylamino)benzyl]-estra-1(10),2,4-triene-3,17-diol; (17beta)-17-[4-(benzyloxy)benzyl]-estra-1(10),2,4-triene-3,17-diol; (17beta)-17-{[2-(2-bromoethyl)cyclopropyl]methyl}estra-1(10),2,4-triene-3,17-diol; anastrozole; estrone-3-sulfamate (potent estrone sulfatase inhibitor that causes irreversible inactivation of the enzyme); letrozole; sulfamoyloxy-substituted 2-phenylindoles are developed as antiestrogen-based inhibitors of estrone sulfatase. A series of compounds that can inhibit both aromatase and sulfatase is developed based on the structure of estrone 3-sulfamate, a typical estrone sulfatase inhibitor; synthesis and in vitro evaluation of the inhibitory potency of an extended series of 17alpha derivatives of estradiol, structure-activity relationship study, overview; STX64 (i.e. 667 Coumate or BN83495)
IC50: 0.000008 mM for STX64 (placental microsomes, pH not specified in the publication, temperature not specified in the publication)
Function: malfunction (hormone-dependent breast cancer might be effectively treated by dual inhibition of aromatase and steroid sulfatase); active site residues are D35, D36, FGS75, R79, K134, H136, H290, D342, Q343, and K368; physiological function (steroid sulfatase controls the levels of 3-hydroxysteroids available from circulating steroid sulfates in several normal and malignant tissues)
Localisation: microsome
Source tissue: breast; breast carcinoma cell (reduced enzyme activity); liver; placenta
Crystal structure: crystal structure analysis of placenta microsome enzyme, overview
Names used: estrone sulfatase; steroid sulfatase; STS

Suzuki, T.; Miki, Y.; Nakamura, Y.; Ito, K.; Sasano, H. Steroid sulfatase and estrogen sulfotransferase in human carcinomas (2011), Mol. Cell. Endocrinol., 340, 148-153.
Organisms: Homo sapiens
Natural substrates and products: estrone sulfate + H2O -> estrone + sulfate (estrone is locally produced from circulating inactive estrone sulfate by steroid sulfatase)
Substrates and products: estrone sulfate + H2O -> estrone + sulfate
Function: malfunction (steroid sulfatase/estrogen sulfotransferase status is associated with intratumoral estrogen level in the colon carcinoma, and steroid sulfatase-negative/estrogen sulfotransferase-positive colon carcinoma patients have longer survival. STS mRNA expression is higher in breast carcinoma tissues than that in normal breast tissues, and it is significantly associated with the breast carcinoma progression and poor clinical outcome of the patients); physiological function (activation of steroid sulfatase pathway due to increment in steroid sulfatase and/or decrement in estrogen sulfotransferase expressions plays important role in their estrogen-dependent growth)
Expression: up-regulated (steroid sulfatase expression is upregulated in breast carcinomas)
Source tissue: breast carcinoma cell (steroid sulfatase enzyme activity is detected in the great majority of breast carcinomas); carcinoma cell; colonic cancer cell; endometrial cancer cell; ovary cancer cell; prostate gland cancer cell; uterine endometrial carcinoma cell; uterine endometrium
Names used: steroid sulfatase

Purohit, A.; Woo, L.W.; Potter, B.V. Steroid sulfatase: a pivotal player in estrogen synthesis and metabolism (2011), Mol. Cell. Endocrinol., 340, 154-160.
Organisms: Homo sapiens
Natural substrates and products: dehydroepiandrosterone sulfate + H2O -> dehydroepiandrosterone + sulfate (dehydroepiandrosterone is reduced to a diol by 17beta-HSD1, apart from estrone, the steroid sulfatase pathway is also responsible for the production of another steroid with estrogenic properties, namely androstenediol); estrone sulfate + H2O -> estrone + sulfate
Substrates and products: dehydroepiandrosterone sulfate + H2O -> dehydroepiandrosterone + sulfate
Inhibitors (-): irosustat (i.e. BN83495); inhibitor development of the enzyme in cancer treatment, clinical studies, overview
Function: metabolism (relevance and interplay between aromatase, steroid sulfatase, organic anion transporting polypeptide B, and 17beta-hydroxysteroid dehydrogenase type 1 to facilitate local synthesis of estrogenic steroids within breast and other tissues, pathways of local synthesis of estrogenic steroids in neoplastic breast tissue, overview)
Localisation: membrane
Source tissue: breast carcinoma cell; enzyme activity is reduced in menopausal women; uterine endometrial carcinoma cell
Names used: steroid sulfatase

Phan, C.M.; Liu, Y.; Kim, B.M.; Mostafa, Y.; Taylor, S.D. Inhibition of steroid sulfatase with 4-substituted estrone and estradiol derivatives (2011), Bioorg. Med. Chem., 19, 5999-6005.
Organisms: Homo sapiens
Substrates and products: 4-methylumbelliferyl sulfate + H2O -> 4-methylumbelliferol + sulfate
Inhibitors (-): 2-formyl-17alpha-benzyl-17beta-hydroxyestra-1,3,5(10)-triene (time- and concentration-dependent inhibitor, shows more or less pseudo-first order behavior at all concentrations); 4-fluoro-17alpha-benzyl-17beta-hydroxyestra-1,3,5(10)-triene (linear mixed-type inhibition, compound is capable of binding at sites both within and outside the active site)
Ki: 0.000085 mM for 2-formyl-17alpha-benzyl-17beta-hydroxyestra-1,3,5(10)-triene (pH 7.0, temperature not specified in the publication)
IC50: 0.00004 mM for 4-fluoro-17alpha-benzyl-17beta-hydroxyestra-1,3,5(10)-triene (pH 7.0, temperature not specified in the publication)
Source tissue: placenta

Uduwela, D.; Pabis, A.; Stevenson, B.; Kamerlin, S.; McLeod, M. Enhancing the steroid sulfatase activity of the arylsulfatase from Pseudomonas aeruginosa (2018), ACS Catal., 8, 8902-8914 .
Organisms: Pseudomonas aeruginosa, Pseudomonas aeruginosa DSM 22644
Protein: atsA (P51691) [Pseudomonas aeruginosa, Pseudomonas aeruginosa DSM 22644]
Substrates and products: testosterone 3-sulfate + H2O -> testosterone + sulfate [Pseudomonas aeruginosa, Pseudomonas aeruginosa DSM 22644]
KM: 0.0045 mM for testosterone 3-sulfate (mutant R155P/L157V/K158I/K330V, pH 9.0, 37°C) [Pseudomonas aeruginosa]; 0.0096 mM for testosterone 3-sulfate (mutant I156V/L157V/K158I/K330V, pH 9.0, 37°C) [Pseudomonas aeruginosa]; 0.017 mM for testosterone 3-sulfate (mutant I156L/K158E/L325F, pH 9.0, 37°C) [Pseudomonas aeruginosa]; 0.022 mM for testosterone 3-sulfate (mutant R155P/K330V, pH 9.0, 37°C) [Pseudomonas aeruginosa]; 0.035 mM for testosterone 3-sulfate (wild-type, pH 9.0, 37°C) [Pseudomonas aeruginosa]; 0.036 mM for testosterone 3-sulfate (mutant R155P, pH 9.0, 37°C) [Pseudomonas aeruginosa]; 0.037 mM for testosterone 3-sulfate (mutant R155T, pH 9.0, 37°C) [Pseudomonas aeruginosa]; 0.038 mM for testosterone 3-sulfate (mutant R155P/I156V/L325F/K330V, pH 9.0, 37°C) [Pseudomonas aeruginosa]; 0.053 mM for testosterone 3-sulfate (mutant K330V, pH 9.0, 37°C) [Pseudomonas aeruginosa]; 0.088 mM for testosterone 3-sulfate (mutant R155T/K330V, pH 9.0, 37°C) [Pseudomonas aeruginosa]
Variants: I156L/K158E/L325F (140fold increase in catalyticefficiency, 3.5 degrees increase in melting temperature at pH 9.0) [Pseudomonas aeruginosa]; I156V/L157V/K158I/K330V (140fold increase in catalyticefficiency) [Pseudomonas aeruginosa]; K330V (catalytic efficiency similar to wild-type) [Pseudomonas aeruginosa]; R155P (2.5fold increase in catalyticefficiency) [Pseudomonas aeruginosa]; R155P/I156V/L325F/K330V (30fold increase in catalyticefficiency, 3.5 degrees increase in melting temperature at pH 9.0) [Pseudomonas aeruginosa]; R155P/K330V (5fold increase in catalyticefficiency) [Pseudomonas aeruginosa]; R155P/L157V/K158I/K330V (150fold increase in catalyticefficiency) [Pseudomonas aeruginosa]; R155T (2fold increase in catalyticefficiency) [Pseudomonas aeruginosa]; R155TK330V (2fold increase in catalyticefficiency) [Pseudomonas aeruginosa]
Thermal stability: 51.2 °C (wild-type, melting temperature, pH 7.5) [Pseudomonas aeruginosa]; 56 °C (wild-type, melting temperature, pH 9.0) [Pseudomonas aeruginosa]

Ganeshapillai, D.; Woo, L.W.L.; Thomas, M.P.; Purohit, A.; Potter, B.V.L. C-3- and C-4-substituted bicyclic coumarin sulfamates as potent steroid sulfatase inhibitors (2018), ACS omega, 3, 10748-10772 .
Organisms: Homo sapiens
Inhibitors (-): 3-benzyl-4-methylcoumarin-7-O-sulfamate (IC50 value 0.68 nM in intact MCF-7 cells); 3-hexyl-4-methylcoumarin-7-O-sulfamate (IC50 value 0.68 nM in intact MCF-7 cells)
IC50: 0.008 mM for 3-hexyl-4-methylcoumarin-7-O-sulfamate (pH not specified in the publication, temperature not specified in the publication); 0.032 mM for 3-benzyl-4-methylcoumarin-7-O-sulfamate (pH not specified in the publication, temperature not specified in the publication)
Localisation: microsome
Source tissue: placenta
Crystal structure: molecular docking of inhibitors 3-hexyl-4-methylcoumarin-7-O-sulfamate and 3-benzyl-4-methylcoumarin-7-O-sulfamate into the active site of steryl sulfatase

Mostafa, Y.A.; Kralt, B.; Rao, P.P.; Taylor, S.D. A-ring substituted 17beta-arylsulfonamides of 17beta-aminoestra-1,3,5(10)-trien-3-ol as highly potent reversible inhibitors of steroid sulfatase (2015), Bioorg. Med. Chem., 23, 5681-5692 .
Organisms: Homo sapiens
Protein: STS (P08842)
Substrates and products: 4-methylumbelliferyl sulfate + H2O -> 4-methylumbelliferone + sulfate
Inhibitors (-): 4-fluoro-17beta-(3'-trifluoromethylbenzene)sulfonamideestra-1,3,5(10)-trien-3-ol; 4-nitro-17beta-4'-biphenylsulfonamide-1,3,5(10)-estratrien-3-ol; design of sulfated steroid inhibitors. The presence of a NO2 or Br at the 2-position of the A-ring results in a decrease in potency compared to their A-ring-unsubstituted counterparts. The presence of a nitro group or fluorine atom at the 4-position of the A-ring results in an increase in potency
IC50: 1 mM for 4-nitro-17beta-4'-biphenylsulfonamide-1,3,5(10)-estratrien-3-ol (pH 7.4, 24°C); 2.5 mM for 4-fluoro-17beta-(3'-trifluoromethylbenzene)sulfonamideestra-1,3,5(10)-trien-3-ol (pH 7.4, 24°C)
Source tissue: BT-549 cell; Hs-578T cell; MDA-MB-231 cell; MDA-MB-468 cell

El-Gamal, M.I.; Semreen, M.H.; Foster, P.A.; Potter, B.V. Design, synthesis, and biological evaluation of new arylamide derivatives possessing sulfonate or sulfamate moieties as steroid sulfatase enzyme inhibitors (2016), Bioorg. Med. Chem., 24, 2762-2767 .
Organisms: Homo sapiens
Protein: STS (P08842)
Inhibitors (-): 4-(cyclohexanecarboxamido)phenyl sulfamate (55.7% inhibition of isolated enzyme at 0.01 mM, 86.1% inhibition of the STS activity of JEG-3 carcinoma cells at 0.010 mM)
Source tissue: JEG-3 cell (placental carcinoma cell)

Stevenson, B.J.; Waller, C.C.; Ma, P.; Li, K.; Cawley, A.T.; Ollis, D.L.; McLeod, M.D. Pseudomonas aeruginosa arylsulfatase a purified enzyme for the mild hydrolysis of steroid sulfates (2015), Drug Test. Anal., 7, 903-911 .
Organisms: Pseudomonas aeruginosa, Pseudomonas aeruginosa DSM 22644
Protein: atsA (P51691) (cf. EC 3.1.6.1) [Pseudomonas aeruginosa, Pseudomonas aeruginosa DSM 22644]
Substrates and products: 4-nitrophenyl sulfate + H2O -> 4-nitrophenol + sulfate [Pseudomonas aeruginosa]; androsterone 3-sulfate + H2O -> androsterone + sulfate [Pseudomonas aeruginosa]; boldenone 17-sulfate + H2O -> boldenone + sulfate [Pseudomonas aeruginosa]; dehydroepiandrosterone 3-sulfate + H2O -> dehydroepiandrosterone + sulfate [Pseudomonas aeruginosa]; epiandrosterone 3-sulfate + H2O -> epiandrosterone + sulfate [Pseudomonas aeruginosa]; epitestosterone 17-sulfate + H2O -> epitestosterone + sulfate [Pseudomonas aeruginosa]; estrone 3-sulfate + H2O -> estrone + sulfate [Pseudomonas aeruginosa]; etiocholanolone 3-sulfate + H2O -> etiocholanolone + sulfate [Pseudomonas aeruginosa]; testosterone 17-sulfate + H2O -> testosterone + sulfate [Pseudomonas aeruginosa]
KM: 0.007 mM for 4-nitrophenyl sulfate (pH 8.8, 37°C) [Pseudomonas aeruginosa]; 0.014 mM for Estrone 3-sulfate (pH 8.8, 37°C) [Pseudomonas aeruginosa]; 0.026 mM for epiandrosterone 3-sulfate (pH 8.8, 37°C) [Pseudomonas aeruginosa]; 0.05 mM for testosterone 17-sulfate (pH 8.8, 37°C) [Pseudomonas aeruginosa]
Cloning: expression in Escherichia coli [Pseudomonas aeruginosa]
Purification: recombinant protein [Pseudomonas aeruginosa]
Application: analysis (enzyme hydrolyzes dehydroepiandrosterone 3-sulfate and epiandrosterone 3-sulfate in a urine matrix. Purified arylsulfatase contains only sulfatase activity allowing for the selective hydrolysis of sulfate esters in the presence of glucuronide conjugates. The enzyme can be employed for short three-step chemoenzymatic synthesis of 5alpha-androstane-3beta,17beta-diol 17-glucuronide from epiandrosterone 3-sulfate) [Pseudomonas aeruginosa]
Names used: AtsA [Pseudomonas aeruginosa]

Dasko, M.; Przybylowska, M.; Rachon, J.; Maslyk, M.; Kubinski, K.; Misiak, M.; Skladanowski, A.; Demkowicz, S. Synthesis and biological evaluation of fluorinated N-benzoyl and N-phenylacetoyl derivatives of 3-(4-aminophenyl)-coumarin-7-O-sulfamate as steroid sulfatase inhibitors (2017), Eur. J. Med. Chem., 128, 79-87 .
Organisms: Homo sapiens
Protein: STS (P08842)
Inhibitors (-): 3-[4-(3,4-difluoro-benzoylamino)-phenyl]-coumarin-7-O-sulfamate (compound exhibits poor cytotoxicity); 3-[4-[2-(2,5-bis-trifluoromethyl-phenyl)-acetylamino]-phenyl]-coumarin-7-O-sulfamate (compound shows antiproliferative activity against the MCF-7 and T47D cell lines, GI50 value is 15.9 microM and 8.7 microM, respectively)
IC50: 0.00018 mM for 3-[4-(3,4-difluoro-benzoylamino)-phenyl]-coumarin-7-O-sulfamate (pH 7.4, 37°C); 0.0018 mM for 3-[4-[2-(2,5-bis-trifluoromethyl-phenyl)-acetylamino]-phenyl]-coumarin-7-O-sulfamate (pH 7.4, 37°C)
Source tissue: MCF-7 cell; MDA-MB-231 cell; SK-BR-3 cell; T-47D cell
Crystal structure: molecular docking of inhibitors 3-[4-(3,4-difluoro-benzoylamino)-phenyl]-coumarin-7-O-sulfamate, 3-[4-[2-(2,5-bis-trifluoromethyl-phenyl)-acetylamino]-phenyl]-coumarin-7-O-sulfamate. Predicted free docking energies are in the range of -7.6 to -9.5 kcal/mol

Paitz, R.T.; Duffield, K.R.; Bowden, R.M. Characterizing the distribution of steroid sulfatase during embryonic development when and where might metabolites of maternal steroids be reactivated? (2017), J. Exp. Biol., 220, 4567-4570 .
Organisms: Trachemys scripta
Substrates and products: estrone sulfate + H2O -> estrone + sulfate
Source tissue: STS is present during all stages of development and in all tissues examined
Names used: STS

Salah, M.; Abdelsamie, A.S.; Frotscher, M. First dual inhibitors of steroid sulfatase (STS) and 17beta-hydroxysteroid dehydrogenase type 1 (17beta-HSD1) designed multiple ligands as novel potential therapeutics for estrogen-dependent diseases (2017), J. Med. Chem., 60, 4086-4092 .
Organisms: Homo sapiens
Protein: STS (P08842)
Inhibitors (-): 2-chloro-4-[5-(2,6-difluoro-3-hydroxybenzoyl)thiophen-2-yl]phenyl sulfamate (dual inhibitor, acts both on STS and hydroxy steroid dehydrogenase 17beta-HSD1, reverses estrogen-induced T-47D cell proliferation)
IC50: 0.0000159 mM for 2-chloro-4-[5-(2,6-difluoro-3-hydroxybenzoyl)thiophen-2-yl]phenyl sulfamate (whole cell assay, pH not specified in the publication, temperature not specified in the publication)

Gibson, D.A.; Foster, P.A.; Simitsidellis, I.; Critchley, H.O.D.; Kelepouri, O.; Collins, F.; Saunders, P.T.K. Sulfation pathways A role for steroid sulphatase in intracrine regulation of endometrial decidualisation (2018), J. Mol. Endocrinol., 61, M57-M65 .
Organisms: Homo sapiens
Protein: STS (P08842)
Inhibitors (-): irosustat
Function: physiological function (both expression and activity of STS increase in response to a decidualisation stimulus. Inhibition of STS activity disrupts bioavailability of estrogens and inhibits decidualisation responses consistent with stromal utilisation of sulfated steroids as precursors to active hormones during decidualisation)
Expression: up-regulated (expression increases upon stimulation with decidualisation media)
Source tissue: fibroblast (endometrial stromal fibroblast)

Blaschka, C.; Schuler, G.; Sanchez-Guijo, A.; Zimmer, B.; Feller, S.; Kotarski, F.; Wudy, S.A.; Wrenzycki, C. Occurrence of sulfonated steroids and ovarian expression of steroid sulfatase and SULT1E1 in cyclic cows (2018), J. Steroid Biochem. Mol. Biol., 179, 79-87 .
Organisms: Bos taurus
Protein: STS (A6P7M0)
Source tissue: blood vessel (endothelium of the blood vessels, weak immunostaining of STS irrespective of the oestrus cycle stage); corpus luteum (weak immunostaining of STS irrespective of the oestrus cycle stage); oocyte (weak immunostaining of STS irrespective of the oestrus cycle stage); ovarian follicle (weak immunostaining of STS predominantly in granulosa cells of larger follicles); ovary (ovarian stroma, weak immunostaining of STS irrespective of the oestrus cycle stage)

Kurogi, K.; Yoshihama, M.; Williams, F.E.; Kenmochi, N.; Sakakibara, Y.; Suiko, M.; Liu, M.C. Identification of zebrafish steroid sulfatase and comparative analysis of the enzymatic properties with human steroid sulfatase (2019), J. Steroid Biochem. Mol. Biol., 185, 110-117 .
Organisms: Danio rerio, Homo sapiens
Protein: F1QB82 (isoform S) [Danio rerio]; STS (P08842) [Homo sapiens]
Substrates and products: 17beta-estradiol sulfate + H2O -> 17beta-estradiol + sulfate [Homo sapiens, Danio rerio]; cholesterol 3-sulfate + H2O -> cholesterol + sulfate [Homo sapiens, Danio rerio]; dehydroepiandrosterone 3-sulfate + H2O -> dehydroepiandrosterone + sulfate [Homo sapiens, Danio rerio]; estrone 3-sulfate + H2O -> estrone + sulfate [Homo sapiens, Danio rerio]; pregnenolone 3-sulfate + H2O -> pregnenolone + sulfate [Homo sapiens, Danio rerio]
Metals and ions: Ca2+ (10 mM, about 120% of initial activity) [Homo sapiens]; Ca2+ (10 mM, about 130% of initial activity) [Danio rerio]; Mg2+ (10 mM, about 120% of initial activity) [Homo sapiens]; Mg2+ (10 mM, about 125% of initial activity) [Danio rerio]; Mn2+ (10 mM, about 115% of initial activity) [Homo sapiens]; Mn2+ (10 mM, about 150% of initial activity) [Danio rerio]
Inhibitors (-): EMATE [Danio rerio]; Fe2+ (10 mM, about 50% of initial activity) [Danio rerio]; Fe2+ (10 mM, about 40% of initial activity) [Homo sapiens]; STX64 (0.0001 mM, 88.3% inhibition) [Danio rerio]; Zn2+ (10 mM, loss of activity) [Danio rerio, Homo sapiens]
KM: 0.00018 mM for pregnenolone 3-sulfate (pH 7.0, 28°C) [Danio rerio]; 0.00025 mM for pregnenolone 3-sulfate (pH 7.0, 37°C) [Danio rerio]; 0.00062 mM for cholesterol 3-sulfate (pH 7.0, 28°C) [Danio rerio]; 0.001 mM for cholesterol 3-sulfate (pH 7.0, 37°C) [Danio rerio]; 0.0018 mM for pregnenolone 3-sulfate (pH 7.0, 37°C) [Homo sapiens]; 0.0019 mM for 17beta-estradiol sulfate (pH 7.0, 37°C) [Danio rerio]; 0.0021 mM for 17beta-estradiol sulfate (pH 7.0, 28°C) [Danio rerio]; 0.0029 mM for dehydroepiandrosterone 3-sulfate (pH 7.0, 37°C) [Homo sapiens]; 0.0034 mM for Estrone 3-sulfate (pH 7.0, 37°C) [Danio rerio]; 0.0043 mM for 17beta-estradiol sulfate (pH 7.0, 37°C) [Homo sapiens]; 0.0043 mM for Estrone 3-sulfate (pH 7.0, 28°C) [Danio rerio]; 0.0051 mM for Estrone 3-sulfate (pH 7.0, 37°C) [Homo sapiens]; 0.0057 mM for cholesterol 3-sulfate (pH 7.0, 37°C) [Homo sapiens]; 0.0157 mM for dehydroepiandrosterone 3-sulfate (pH 7.0, 37°C) [Danio rerio]; 0.0194 mM for dehydroepiandrosterone 3-sulfate (pH 7.0, 28°C) [Danio rerio]
Localisation: microsome [Danio rerio]
Cloning: expression in COS-7 cell [Homo sapiens, Danio rerio]

Dias, N.J.; Selcer, K.W. Steroid sulfatase in the human MG-63 preosteoblastic cell line Antagonistic regulation by glucocorticoids and NFkappaB (2016), Mol. Cell. Endocrinol., 420, 85-96 .
Organisms: Homo sapiens
Protein: STS (P08842)
Inhibitors (-): dexamethasone (inhibits STS activity and expression in undifferentiated cells, the glucocorticoid antagonist RU486 reverses dexamethasone inhibition of STS)
Expression: STS activity and gene expression are decreased during differentiation in cells treated with osteogenic supplement containing dexamethasone. The NFkappaB activators lipopolysaccharide and phorbol myristate acetate increase STS expression in undifferentiated and differentiated MG-63 cells, while the NFkappaB inhibitor BAY-11-7082 partially blocks these responses
Source tissue: MG-63 cell